Pathway figure: Pentraxins-expanded network of complement activation and regulation
Paper: Pentraxins in Complement Activation and Regulation. Ying Jie Ma, et al. Front Immunol. 2018;9:3046. PMC6305747, F2
Automatic matches of the figure's words to Homo sapiens gene names (unchecked): CP, PTX3, CRP, C5, FH, C3

Caption: Pentraxins-expanded network of complement activation and regulation. Classical pathway (CP) activation mainly occurs by immune complexes, but also mediated through antibody-like features of the pentraxins in complex with C1q. In addition to the traditional activating fashion as depicted above, lectin pathway (LP) is also indirectly activated by PTX3, CRP, or SAP upon recruitment of MBL or the ficolins. Cross-activation of the CP and LP initiates when heterocomplexes are created on target surfaces between PTX3 (or CRP) and MBL (or ficolin-2) and C1q. Two additional activation pathways emerge to boost complement amplification. The amplification pathways comprise the avenue open to the sequence below: target → PTX3 (or CRP) → ficolin-2/MASPs → C4 → C3 → formation of membrane attach complex (MAC) (amplification 1); target → MBL (or ficolin-2/MASPs) → PTX3 (or CRP) → C1q → C4 → C3 → formation of MAC (amplification 2) (). Alternative pathway (AP) activation often occurs independently regardless of trigger by spontaneous C3 activation in solution, and rapidly propels nascent C3b binding to nearby target surfaces covalently. In addition, it is hypothesized that surface-bound collectin-12 (CL-12) mediates CP activation by crosstalk with PTX3, CRP or SAP. A recent emerging activation avenue follows relatively specific sequence that involves pattern recognition and opsonization by soluble CL-12 → recruitment of properdin → de novo C3 convertase assembly → C3 amplification loop → generation of downstream effector molecules → induction of immune signaling (). Despite its diverse avenues, overarching concept of complement activation focuses on sensing and eliminating potential danger signals through immunesurveillance and immune effector mechanisms. The pentraxins recognize major fluid-phase complement regulators, C4BP and fH, resulting in down-regulation of complement-mediated inflammation.
